HSD17B6
Organism: Homo sapiens
Protein name: 17-beta-hydroxysteroid dehydrogenase type 6

Receptors in cell-cell communication lists:
- NR1H4 (Bile acid receptor): listed by OmniPath ligrecextra